PCGF1: innate immunity interactions
Curated in InnateDB. Organism: Homo sapiens.

RNF2 interacts with PCGF1 (physical association). affinity chromatography technology, PMID 16943429; affinity chromatography technology, PMID 22493164; affinity chromatography technology, PMID 22325352; anti bait coimmunoprecipitation, epithelial cell, prostate gland, PMID 24457600; affinity chromatography technology, PMID 24457600